Rbfox3 (MGI:MGI:106368)
GO-CAM causal activity model. Organism: Mus musculus.

Annotated activities:
- Rbfox3 has DNA binding [direct assay: PMID 1483388]
- Rbfox3 acts causally upstream of or within regulation of alternative mRNA splicing, via spliceosome [direct assay: PMID 21747913]
- Rbfox3 has protein binding; input Sfpq [physical interaction: PMID 21177649]
Other statements:
- Rbfox3 (located in cytoplasm) [direct assay: PMID 21747913]
- Rbfox3 (located in intracellular anatomical structure (part of neuron)) [direct assay: PMID 17018287]
- Rbfox3 (located in neuronal cell body (part of neuron)) [direct assay: PMID 20578039]
- Rbfox3 (located in neuronal cell body (part of neuron; part of ganglion)) [direct assay: PMID 15964665]
- Rbfox3 (located in neuronal cell body) [direct assay: PMID 17606467]
- Rbfox3 (located in not cytoplasm) [direct assay: PMID 21747913]
- Rbfox3 (located in nucleus (part of CNS neuron (sensu Vertebrata); part of cerebellum)) [direct assay: PMID 19646951]
- Rbfox3 (located in nucleus (part of cerebral cortex; part of CNS neuron (sensu Vertebrata))) [direct assay: PMID 19646951]
- Rbfox3 (located in nucleus (part of hippocampus; part of pyramidal neuron)) [direct assay: PMID 17301088]
- Rbfox3 (located in nucleus (part of neuroblast (sensu Vertebrata))) [direct assay: PMID 27166167]
- Rbfox3 (located in nucleus (part of neuron)) [direct assay: PMID 21172456]
- Rbfox3 (located in nucleus) [direct assay: PMID 15148382]
- Rbfox3 (located in nucleus) [direct assay: PMID 21747913]
- Rbfox3 (located in perikaryon (part of cerebellum; part of CNS neuron (sensu Vertebrata))) [direct assay: PMID 19646951]
- Rbfox3 (located in perikaryon (part of cerebral cortex; part of CNS neuron (sensu Vertebrata))) [direct assay: PMID 19646951]